Reaction: Phosphate + Sulfoacetaldehyde <-> Acetyl phosphate + Sulfite (SABIO-RK)
Pathways: Metabolic pathways; Taurine and hypotaurine metabolism
KEGG Reaction: R05651